# Isopropyl alcohol (USP)
KEGG drug D00137
Also called: Isopropanol (JP18); Isopro (TN)

Properties:
Formula: C3H8O
Exact mass: 60.0575
Mol weight: 60.10

Efficacy:
Disinfectant (topical), Pharmaceutic aid (solvent)

Classification:
Anatomical Therapeutic Chemical (ATC) classification > D DERMATOLOGICALS > D08 ANTISEPTICS AND DISINFECTANTS > D08A ANTISEPTICS AND DISINFECTANTS > D08AX Other antiseptics and disinfectants > D08AX05 Isopropanol
Therapeutic category of drugs in Japan > 2  Agents affecting individual organs > 26  Epidermides > 261  Antimicrobial agents > 2615  Alcohols
Classification of Japanese OTC drugs > Agents for integumentary system > 54 Disinfectants (incl. special bandages)
Risk category of Japanese OTC drugs > Third-class OTC drugs > Inorganic and organic chemicals > Isopropanol
Drugs listed in the Japanese Pharmacopoeia > Chemicals

Comment:
Component of Iodine tincture, Isopropanol - methylated alcohol
Same as: C01845
Therapeutic category: 2615
ATC code: D08AX05
Product: D00137<JP>
Product (mixture): D04470<JP> D04723<JP> D04732<JP> D10301<JP>

Cross-references:
CAS: 67-63-0
PubChem: 7847205
PDB-CCD: IPA[PDBj]
LigandBox: D00137
NIKKAJI: J1.411G
